Regulator: EGLN3
Type: protein
Organism: Homo sapiens
Identifier: Q9H6Z9
Protein name: Prolyl hydroxylase EGLN3

Targets:
1. EGLN3 down-regulates the activity of IKBKG by binding. PMID 23732909
2. EGLN3 stabilizes ADRB2 by hydroxylation at Pro395, Pro382. PMID 19584355
3. EGLN3 stabilizes BCL2L11 by hydroxylation at Pro70, Pro67. PMID 31375625
4. EGLN3 up-regulates the activity of PK (protein family) by hydroxylation. PMID 21620138
5. EGLN3 up-regulates the activity of PKM by hydroxylation at Pro403, Pro408. PMID 21620138
6. EGLN3 destabilizes HIF1A by hydroxylation. PMID 24990963